1,6-anhydro-N-acetylmuramate degradation in Shewanella sp. (strain MR-4)

Class: Amino-sugar metabolism

Member: Anhydro-N-acetylmuramic acid kinase, gene anmK (Shewmr4_2882), UniProt Q0HG64, EC 2.7.1.170
  1,6-anhydro-N-acetyl-beta-muramate + ATP + H2O = N-acetyl-D-muramate 6-phosphate + ADP + H(+) [RHEA:24952]
  Function: Catalyzes the specific phosphorylation of 1,6-anhydro-N-acetylmuramic acid (anhMurNAc) with the simultaneous cleavage of the 1,6-anhydro ring, generating MurNAc-6-P. Is required for the utilization of anhMurNAc either imported from the medium or derived from its own cell wall murein, and thus plays a role in cell wall recycling.
  Evidence for the pathway: by sequence model
